Schematic model of regulation of PTPA by STEP61 during EtOH treatment in DMS
STriatal-Enriched protein tyrosine Phosphatase (STEP) Regulates the PTPα/Fyn Signaling Pathway. Jian Xu, et al. J Neurochem. ;134(4):629-641. PMC4516628, F7

Schematic model of regulation of PTPα by STEP61 during EtOH treatment in DMS. At basal conditions, active STEP61 gates phosphorylation of PTPα and its translocation to the lipid rafts fractions where Fyn and NMDAR reside. Upon EtOH exposure, GPCR (such as D1R and A2AR) is activated, followed by activation of adenylate cyclase (AC) and production of cyclic AMP (cAMP). Binding of cAMP to the regulatory subunits (R) of PKA releases the active catalytic subunits (C) and subsequent phosphorylation of STEP61 at a regulatory site (Ser221), which is known to disrupt the interactions between STEP61 and several of its substrates. Phosphorylation of STEP61 (inactive) blocks its action on dephosphorylation of PTPα at Y789. Phosphorylated PTPα translocates to lipid rafts (maybe through binding to some adaptor proteins, with the mechanisms unclear), activates Fyn by dephosphorylating its inhibitory site (Y531) and enhances NMDAR signaling, which is implicated in EtOH-related behaviors. The mechanisms underlying the region specificity (i.e. DMS versus DLS and NAc) remain unclear. We propose that distinct PKA regulatory and catalytic subunits and region-specific or compartment-specific distribution of AKAPs may be involved. GPCR, G-protein coupled receptor; D1R, dopamine D1 receptor; A2AR, adenosine A2A receptor; NMDAR, N-methyl-D-aspartate receptor; R, regulatory subunit; C, catalytic subunit; AKAP, A-kinase anchor protein; DMS, dorsomedial striatum; DLS, dorsolateral striatum; NAc, nucleus accumbens. This figure was created with the aid of the Pathway Builder Tool 2.0 (www.proteinlounge.com).

Possible Mus musculus genes, matched automatically to the figure's text: Ptpa, Fyn, gs, Gs
